A lipid-related gene of Rattus norvegicus (LIPID MAPS Proteome Database).

EC Number: 3.1.4.11
Summary: has phosphoinositide-specific phospholipase C activity [RGD, Feb 2006]
Catalytic Activity: 1-phosphatidyl-1D-myo-inositol 4,5- bisphosphate + H(2)O = 1D-myo-inositol 1,4,5-trisphosphate + diacylglycerol.
Cofactor: Name=Ca(2+); Xref=ChEBI:CHEBI:29108;
Function: The production of the second messenger molecules diacylglycerol (DAG) and inositol 1,4,5-trisphosphate (IP3) is mediated by activated phosphatidylinositol-specific phospholipase C enzymes. It is a crucial enzyme in transmembrane signaling.
Ptm: Phosphorylated on tyrosine residues by CSF1R (By similarity). Phosphorylated on tyrosine residues by BTK and SYK; upon ligand- induced activation of a variety of growth factor receptors and immune system receptors. Phosphorylation leads to increased phospholipase activity (By similarity)
Similarity: Contains 1 C2 domain. {ECO:0000255 PROSITE- ProRule:PRU00041}.
Similarity: Contains 1 PH domain. {ECO:0000255 PROSITE- ProRule:PRU00145}.
Similarity: Contains 1 PI-PLC X-box domain. {ECO:0000255 PROSITE- ProRule:PRU00270}.
Similarity: Contains 1 PI-PLC Y-box domain. {ECO:0000255 PROSITE- ProRule:PRU00271}.
Similarity: Contains 1 SH3 domain. {ECO:0000255 PROSITE- ProRule:PRU00192}.
Similarity: Contains 2 SH2 domains. {ECO:0000255 PROSITE- ProRule:PRU00191}.
Subunit: Interacts (via SH2 domain) with CSF1R (tyrosine phosphorylated)
KEGG pathways: B cell receptor signaling pathway; Calcium signaling pathway; Epstein-Barr virus infection; ErbB signaling pathway; Fc epsilon RI signaling pathway; Fc gamma R-mediated phagocytosis; Glioma; HIF-1 signaling pathway; Inflammatory mediator regulation of TRP channels; Inositol phosphate metabolism; Inositol phosphate metabolism, PI=> PIP2 => Ins(1,4,5)P3 => Ins(1,3,4,5)P4; Leukocyte transendothelial migration; Metabolic pathways; MicroRNAs in cancer; Natural killer cell mediated cytotoxicity; Neurotrophin signaling pathway; NF-kappa B signaling pathway; Non-small cell lung cancer; Osteoclast differentiation; Pathways in cancer; Phosphatidylinositol signaling system; Platelet activation; Proteoglycans in cancer; Ras signaling pathway; Thyroid hormone signaling pathway; VEGF signaling pathway
GO function: phosphatidylinositol phospholipase C activity (IDA); signal transducer activity (IEA)
GO process: intracellular signal transduction (IEA); phosphatidylinositol biosynthetic process (ISS); phospholipid catabolic process (IEA); positive regulation of cytosolic calcium ion concentration (IMP); release of sequestered calcium ion into cytosol (ISS); response to ATP (IDA); response to magnesium ion (IDA)
GO component: membrane (IDA); plasma membrane (ISS)
Domains: 1-phosphatidylinositol 4,5-bisphosphate phosphodiesterase gamma-2; C2 domain; PLC-like phosphodiesterase, TIM beta/alpha-barrel domain; Phosphatidylinositol-4, 5-bisphosphate phosphodiesterase gamma; Phosphoinositide phospholipase C family; Phospholipase C, phosphatidylinositol-specific , X domain; Phospholipase C, phosphatidylinositol-specific, Y domain; Phospholipase C, phosphoinositol-specific, EF-hand-like; Pleckstrin homology domain; Pleckstrin homology-like domain; SH2 domain; SH3_domain

The entry described above is Plcg2, phospholipase C, gamma 2 (Rattus norvegicus).